High-throughput cluster 274
Organism: Saccharomyces cerevisiae S288C
Source: YHTP2008, clusters from affinity purification and mass spectrometry

Subunits:
1. GTB1
2. ROT2

Related known complex: Rot2p-Gtb1p complex